Curated chemical-gene interactions, Comparative Toxicogenomics Database
Organism: Rattus norvegicus

Effects on cell and tissue processes:
- the compound results in decreased monoatomic ion transport, in Pulmonary Artery, Myocytes, Smooth Muscle (PMID 9950882)
- the compound results in increased regulation of blood pressure, in Pulmonary Artery (PMID 9950882)
- the compound affects regulation of membrane potential, in Pulmonary Artery, Myocytes, Smooth Muscle (PMID 9950882)

Compound: Dexfenfluramine (MeSH D020372)
